Glycolysis in Streptococcus agalactiae serotype V (strain ATCC BAA-611 / 2603 V/R)

Class: Carbohydrate degradation

Sub-pathway: D-glyceraldehyde 3-phosphate and glycerone phosphate from D-glucose
Step 2 of 4: Glucose-6-phosphate isomerase, gene pgi (SAG0402), UniProt P64196, EC 5.3.1.9
  alpha-D-glucose 6-phosphate = beta-D-fructose 6-phosphate [RHEA:11816]
  Location: Cytoplasm
  Evidence for the pathway: by sequence model
Step 3 of 4: ATP-dependent 6-phosphofructokinase, gene pfkA (SAG0940), UniProt P65697, EC 2.7.1.11
  beta-D-fructose 6-phosphate + ATP = beta-D-fructose 1,6-bisphosphate + ADP + H(+) [RHEA:16109]
  Cofactors: Mg(2+)
  Regulation: Allosterically activated by ADP and other diphosphonucleosides, and allosterically inhibited by phosphoenolpyruvate.
  Location: Cytoplasm
  Evidence for the pathway: by sequence model

Sub-pathway: D-glyceraldehyde 3-phosphate from glycerone phosphate
Step 1 of 1: Triosephosphate isomerase, gene tpiA (SAG0763), UniProt Q8E0H0, EC 5.3.1.1
  D-glyceraldehyde 3-phosphate = dihydroxyacetone phosphate [RHEA:18585]
  Location: Cytoplasm
  Function: Involved in the gluconeogenesis. Catalyzes stereospecifically the conversion of dihydroxyacetone phosphate (DHAP) to D-glyceraldehyde-3-phosphate (G3P).
  Evidence for the pathway: by sequence model

Sub-pathway: pyruvate from D-glyceraldehyde 3-phosphate
Step 2 of 5: Phosphoglycerate kinase, gene pgk (SAG1766), UniProt Q8DXT0, EC 2.7.2.3
  (2R)-3-phosphoglycerate + ATP = (2R)-3-phospho-glyceroyl phosphate + ADP [RHEA:14801]
  Location: Cytoplasm
  Evidence for the pathway: by sequence model
Step 3 of 5: 2,3-bisphosphoglycerate-dependent phosphoglycerate mutase, gene gpmA (SAG0764), UniProt Q8E0G9, EC 5.4.2.11
  (2R)-2-phosphoglycerate = (2R)-3-phosphoglycerate [RHEA:15901]
  Function: Catalyzes the interconversion of 2-phosphoglycerate and 3-phosphoglycerate.
  Evidence for the pathway: by sequence model
Step 4 of 5: Enolase, gene eno (SAG0628), UniProt P64081, EC 4.2.1.11
  (2R)-2-phosphoglycerate = phosphoenolpyruvate + H2O [RHEA:10164]
  Cofactors: Mg(2+)
  Location: Cytoplasm. Secreted. Cell surface
  Evidence for the pathway: by sequence model
